# References for The Heme Oxidase (HO) Family (TC 8.A.252)

Gozzelino, R., V. Jeney, and M.P. Soares. (2010). Mechanisms of cell protection by heme oxygenase-1. Annu Rev Pharmacol Toxicol 50: 323-354.
Hwang, H.W., J.R. Lee, K.Y. Chou, C.S. Suen, M.J. Hwang, C. Chen, R.C. Shieh, and L.Y. Chau. (2009). Oligomerization is crucial for the stability and function of heme oxygenase-1 in the endoplasmic reticulum. J. Biol. Chem. 284: 22672-22679.
Niu, X., M. Wang, M. Wang, X. Liu, Y. Zhang, P. Zheng, S. Zhang, T. Liu, Z. Cao, and C. Zhang. (2025). Dracorhodin perochlorate sensitizes colorectal cancer to ferroptosis by activating HMOX1 and inhibiting the SLC7A11/GPX4 axis. Int Immunopharmacol 158: 114827.